A human signalling or metabolic network element (an asterisk marks a variant)

Definition
NS5A -| OAS

Steps
1. NS5A inhibits OAS (OAS1, OAS2, OAS3).

Perturbants
* K22275 (NS5A)  NS5A; HCV non-structural protein 5A

Genes
* OAS1; 2'-5'-oligoadenylate synthetase 1 (GeneID 4938)
* OAS2; 2'-5'-oligoadenylate synthetase 2 (GeneID 4939)
* OAS3; 2'-5'-oligoadenylate synthetase 3 (GeneID 4940)

The network described above: HCV NS5A to oligoadenylate synthetase (OAS)/RNase L pathway
KEGG network element N00273, Homo sapiens
Type: Pathogen

Network maps
* NLR signaling (nt06521)
* Hepatocellular carcinoma (nt06263)
* Hepatitis C virus (HCV) (nt06163)

Pathways
* Hepatitis C (hsa05160)

Diseases
* Hepatocellular carcinoma (H00048)

References
* Taguchi T et al. Hepatitis C virus NS5A protein interacts with 2',5'-oligoadenylate synthetase and inhibits antiviral activity of IFN in an IFN sensitivity-determining region-independent manner. J Gen Virol 85:959-69 (2004) doi:10.1099/vir.0.19513-0
* Hassan M et al. Hepatitis C virus-host interactions: Etiopathogenesis and therapeutic strategies. World J Exp Med 2:7-25 (2012) doi:10.5493/wjem.v2.i2.7
* Horner SM and Gale M Jr. Intracellular innate immune cascades and interferon defenses that control hepatitis C virus. J Interferon Cytokine Res 29:489-98 (2009) doi:10.1089/jir.2009.0063
